H2AC17 (histone cluster 1, H2am)
Signalling relations curated in SPIKE. Organism: Homo sapiens.

Interacts with: IL33 [PMID 18688256]; RYBP [PMID 17070805]; YWHAZ [PMID 15161933]